Category: Thrombocytosis, Autosomal Dominant
Organism: Homo sapiens
Source: DisGeNet, disease

Members (9):
1. CALR, FGF2, IFNA2, JAK2, PDGFA, PDGFB, SH2B3, TGFB1, THPO